MNXR201704: reaction in the MetaNetX namespace

Reaction: 3,3',5-triiodo-L-thyronine [side 1] + L-glutamate [side 2] = 3,3',5-triiodo-L-thyronine [side 2] + L-glutamate [side 1]
Mass and charge balanced. Transport between compartments.
Compounds:
- 3,3',5-triiodo-L-thyronine (MNXM1013; chebi:533015), C15H12I3NO4, charge 0, SMILES [NH3+][C@@H](CC1=CC(I)=C(OC2=CC=C(O)C(I)=C2)C(I)=C1)C(=O)[O-]
- L-glutamate (MNXM741173; chebi:29985), C5H8NO4, charge -1, SMILES [NH3+][C@@H](CCC(=O)[O-])C(=O)[O-]

The same reaction in each source database:
- Rhea 72299: 3,3',5-triiodo-L-thyronine(out) + L-glutamate(in) = 3,3',5-triiodo-L-thyronine(in) + L-glutamate(out)
